Organisms with evidence: Arabidopsis thaliana
Source: PlantCyc 17.0

Reaction steps:
1. D-myo-inositol (1,3,4)-trisphosphate + ATP => H+ + D-myo-inositol (1,3,4,6)-tetrakisphosphate + ADP (EC 2.7.1.159)
   enzyme: inositol-1,3,4-trisphosphate 5/6-kinase [Arabidopsis thaliana], encoded by AT4G33770, AT2G43980
   enzyme: Ins(1,3,4)P3 6-kinase [Arabidopsis thaliana], encoded by AT5G16760; evidence: PMID 9126335. Note: The Arabidopsis thaliana gene AT5g16760 encodes a protein with Ins(1,3,4) 5-/6-kinase activity. AtIpk1 was recombinantly expressed in E.coli and purified to test its substrate specificity. The enzyme was shown to use Ins(1,3,4)P3 as a substrate to produce Ins(1,3,4,5)P4 and Ins(1,3,4,6)P4 in a 3:1 ratio. No evidence of the phosphorylation of Ins(1,4,5)P3, Ins(1,4)P2, Ins(1)P, Ins(2)P, Ins(3)P or cyclic Ins(1,2)P by the recombinant protein was found.
   enzyme: inositol-1,3,4-trisphosphate 5/6-kinase [Arabidopsis thaliana], encoded by AT4G08170; evidence: PMID 23595027
2. D-myo-inositol (1,3,4,6)-tetrakisphosphate + ATP => H+ + 1D-myo-inositol (1,2,3,4,6)-pentakisphosphate + ADP (EC 2.7.1)
   enzyme: polyphosphate 2-kinase [Arabidopsis thaliana], encoded by IPK1 (AT5G42810); evidence: PMID 16107538. Note: The Arabidopsis thaliana gene IPK1 encodes a protein with inositol polyphosphate 2-kinase activity. AtIpk1 was recombinantly expressed in E.coli and purified to test its substrate specificity. In the Arabidopsis thaliana atipk1-1 mutants containing a T-DNA insertion in the IPK1 gene, seed phytate (InsP6) levels are reduced by 83% of that of wild-type Arabidopsis plants. Interestingly, the levels of InsP6 precursors (InsP4 and InsP5) increased significantly leading to the production of a total amount of IPs similar to that of wild-type.
3. 1D-myo-inositol (1,2,3,4,6)-pentakisphosphate + ATP => H+ + phytate + ADP (EC 2.7.1.140)
   enzyme: polyphosphate 5-kinase [Arabidopsis thaliana], encoded by IPK2β (AT5G61760); evidence: PMID 16107538, 12226109. Note: The Arabidopsis thaliana gene IPK2β encodes a protein with inositol polyphosphate 6-/3-/5-kinase activity. AtIpk2β's 6-/3-kinase activity is predominant, and this enzyme was shown to convert Ins(1,4,5)P3 to Ins(1,3,4,5,6)P5, predominantly via an Ins(1,4,5,6)P4 intermediate. This enzyme was also shown to display a novel 5-kinase activity towards Ins(1,3,4,6)P4 and Ins(1,2,3,4,6)P5. The protein was recombinantly expressed in E.coli and purified to test its substrate specificity. The enzyme was also shown to restore inositol polyphosphate production and the temperature-sensitive growth of ipk2Δ yeast mutant lacking but not that of yeast mutants ipk1Δ or kcs1Δ.
   enzyme: polyphosphate 5-kinase [Arabidopsis thaliana], encoded by IPK2α (AT5G07370); evidence: PMID 16107538, 12226109. Note: The Arabidopsis thaliana gene IPK2α encodes a protein with inositol polyphosphate 6-/3-/5-kinase activity. AtIpk2α 6-/3-kinase activity is predominant, and this enzyme was shown to convert Ins(1,4,5)P3 to Ins(1,3,4,5,6)P5, predominantly via an Ins(1,4,5,6)P4 intermediate. This enzyme was also shown to display a novel 5-kinase activity towards Ins(1,3,4,6)P4 and Ins(1,2,3,4,6)P5. The protein was recombinantly expressed in E.coli and purified to test its substrate specificity. The enzyme was also shown to restore inositol polyphosphate production and the temperature-sensitive growth of ipk2Δ yeast mutant lacking but not that of yeast mutants ipk1Δ or kcs1Δ.
4. D-myo-inositol (1,3,4)-trisphosphate + ATP <=> H+ + D-myo-inositol (1,3,4,5)-tetrakisphosphate + ADP (EC 2.7.1.159)
   enzyme: inositol-1,3,4-trisphosphate 5/6-kinase [Arabidopsis thaliana], encoded by AT4G33770, AT2G43980
   enzyme: Ins(1,3,4)P3 5-kinase [Glycine max], gene not recorded
   enzyme: Ins(1,3,4)P3 5-kinase [Arabidopsis thaliana], encoded by AT5G16760; evidence: PMID 9126335. Note: The Arabidopsis thaliana gene AT5g16760 encodes a protein with Ins(1,3,4) 5-/6-kinase activity. AtIpk1 was recombinantly expressed in E.coli and purified to test its substrate specificity. The enzyme was shown to use Ins(1,3,4)P3 as a substrate to produce Ins(1,3,4,5)P4 and Ins(1,3,4,6)P4 in a 3:1 ratio. No evidence of the phosphorylation of Ins(1,4,5)P3, Ins(1,4)P2, Ins(1)P, Ins(2)P, Ins(3)P or cyclic Ins(1,2)P by the recombinant protein was found.
   enzyme: myo-inositol polyphosphate kinase [Zea mays], encoded by Ipk; evidence: PMID 12586875. Note: The activity of the myo-inositol polyphosphate kinase (ZmIpk) encoded by the Zea mays lpa2 gene was assessed by heterologous expression in E.coli. The purified recombinant protein was shown, in vitro, to catalyze the phosphorylation of Ins(1,3,4)P3, Ins(3,5,6)P3, Ins(3,4,5,6)P4 and Ins(1,2,5,6)P4. Although the protein is thought to possess a 1-kinase activity allowing the conversion of Ins(3,5,6)P3 and Ins(3,4,5,6)P4 into Ins(1,3,5,6)P4 and Ins(1,3,4,5,6)P5, respectively, the postulate remains to be confirmed by enantiomeric studies.
   enzyme: inositol-1,3,4-trisphosphate 5/6-kinase [Arabidopsis thaliana], encoded by AT4G08170; evidence: PMID 23595027
5. D-myo-inositol (1,3,4,5)-tetrakisphosphate + ATP => H+ + D-myo-inositol 1,3,4,5,6-pentakisphosphate + ADP (EC 2.7.1.151)
   enzyme: polyphosphate 6-kinase [Arabidopsis thaliana], encoded by IPK2β (AT5G61760); evidence: PMID 16107538, 12226109. Note: The Arabidopsis thaliana gene IPK2β encodes a protein with inositol polyphosphate 6-/3-/5-kinase activity. AtIpk2β's 6-/3-kinase activity is predominant, and this enzyme was shown to convert Ins(1,4,5)P3 to Ins(1,3,4,5,6)P5, predominantly via an Ins(1,4,5,6)P4 intermediate. This enzyme was also shown to display a novel 5-kinase activity towards Ins(1,3,4,6)P4 and Ins(1,2,3,4,6)P5. The protein was recombinantly expressed in E.coli and purified to test its substrate specificity. The enzyme was also shown to restore inositol polyphosphate production and the temperature-sensitive growth of ipk2Δ yeast mutant lacking but not that of yeast mutants ipk1Δ or kcs1Δ.
   enzyme: polyphosphate 6-kinase [Arabidopsis thaliana], encoded by IPK2α (AT5G07370); evidence: PMID 16107538, 12226109. Note: The Arabidopsis thaliana gene IPK2α encodes a protein with inositol polyphosphate 6-/3-/5-kinase activity. AtIpk2α 6-/3-kinase activity is predominant, and this enzyme was shown to convert Ins(1,4,5)P3 to Ins(1,3,4,5,6)P5, predominantly via an Ins(1,4,5,6)P4 intermediate. This enzyme was also shown to display a novel 5-kinase activity towards Ins(1,3,4,6)P4 and Ins(1,2,3,4,6)P5. The protein was recombinantly expressed in E.coli and purified to test its substrate specificity. The enzyme was also shown to restore inositol polyphosphate production and the temperature-sensitive growth of ipk2Δ yeast mutant lacking but not that of yeast mutants ipk1Δ or kcs1Δ.
6. D-myo-inositol (1,3,4,6)-tetrakisphosphate + ATP => H+ + D-myo-inositol 1,3,4,5,6-pentakisphosphate + ADP (EC 2.7.1.140)
   enzyme: polyphosphate 5-kinase [Arabidopsis thaliana], encoded by IPK2β (AT5G61760); evidence: PMID 16107538, 12226109. Note: The Arabidopsis thaliana gene IPK2β encodes a protein with inositol polyphosphate 6-/3-/5-kinase activity. AtIpk2β's 6-/3-kinase activity is predominant, and this enzyme was shown to convert Ins(1,4,5)P3 to Ins(1,3,4,5,6)P5, predominantly via an Ins(1,4,5,6)P4 intermediate. This enzyme was also shown to display a novel 5-kinase activity towards Ins(1,3,4,6)P4 and Ins(1,2,3,4,6)P5. The protein was recombinantly expressed in E.coli and purified to test its substrate specificity. The enzyme was also shown to restore inositol polyphosphate production and the temperature-sensitive growth of ipk2Δ yeast mutant lacking but not that of yeast mutants ipk1Δ or kcs1Δ.
   enzyme: polyphosphate 5-kinase [Arabidopsis thaliana], encoded by IPK2α (AT5G07370); evidence: PMID 16107538, 12226109. Note: The Arabidopsis thaliana gene IPK2α encodes a protein with inositol polyphosphate 6-/3-/5-kinase activity. AtIpk2α 6-/3-kinase activity is predominant, and this enzyme was shown to convert Ins(1,4,5)P3 to Ins(1,3,4,5,6)P5, predominantly via an Ins(1,4,5,6)P4 intermediate. This enzyme was also shown to display a novel 5-kinase activity towards Ins(1,3,4,6)P4 and Ins(1,2,3,4,6)P5. The protein was recombinantly expressed in E.coli and purified to test its substrate specificity. The enzyme was also shown to restore inositol polyphosphate production and the temperature-sensitive growth of ipk2Δ yeast mutant lacking but not that of yeast mutants ipk1Δ or kcs1Δ.
   follows step 1
7. ATP + D-myo-inositol 1,3,4,5,6-pentakisphosphate => ADP + phytate + H+ (EC 2.7.1.158)
   enzyme: polyphosphate 2-kinase [Arabidopsis thaliana], encoded by IPK1 (AT5G42810); evidence: PMID 16107538. Note: The Arabidopsis thaliana gene IPK1 encodes a protein with inositol polyphosphate 2-kinase activity. AtIpk1 was recombinantly expressed in E.coli and purified to test its substrate specificity. In the Arabidopsis thaliana atipk1-1 mutants containing a T-DNA insertion in the IPK1 gene, seed phytate (InsP6) levels are reduced by 83% of that of wild-type Arabidopsis plants. Interestingly, the levels of InsP6 precursors (InsP4 and InsP5) increased significantly leading to the production of a total amount of IPs similar to that of wild-type.
   enzyme: Ins(1,3,4,5,6)P5 2-kinase [Glycine max], gene not recorded; inhibited by potassium chloride, Ca2+; evidence: PMID 7961779. Note: This enzyme catalyzes the preferential conversion of Ins(1,3,4,5,6)P5 to InsP6 but can also utilize Ins(1,4,5,6)P4 as substrate. Mg2+ was shown to be essential yielding maximum activity at 4 mM. KCl acts as a strong inhibitor at 200 mM, although preliminary experiments showed that 50 mM gave optimal activity. This enzyme was purified from extracts of immature soybean seeds.
   follows step 5

Genes (8): AT4G33770, AT2G43980, AT5G16760, AT4G08170, IPK1, IPK2β, IPK2α, Ipk

The pathway described above is: lipid-dependent phytate biosynthesis II (via Ins(1,3,4)P₃)

Identifier: PWY-4562
Pathway class: Cyclitol Degradation; Cyclitols Biosynthesis
Part of: superpathway of lipid-dependent phytate biosynthesis
Linked pathways: D-myo-inositol 1,3,4,5,6-pentakisphosphate -> lipid-dependent phytate biosynthesis I (via Ins(1,4,5)P₃)
Expected taxonomic range: Viridiplantae
References: PMID 16107538, 15700415, 14568069

Summary:
General Information: Phytate (phytic acid) is the most abundant myo-inositol phosphate (hexakisphosphate) in plant cells. Phytate serves as a storage form of myo-inositol, phosphate and mineral nutrients for utilization during seed germination and seedling growth. It is deposited within single-membrane storage organelles referred to as protein bodies and is usually present as mixed complexes with minerals (K+, Mg2+, Ca2+, Fe2+, Zn2+) known as phytin [PMID 11590064, 8744268]. Up to 80% of the total seed phosphorus is stored in phytin [PMID 15700415]. Although phytate is found in large quantities in seeds, it is also present in other plant tissues and organs such as pollen, roots, tuber and turions (for review see [PMID 14568069]). The potential of phytate to form very stable complexes with mineral and proteins confers upon this molecule its notorious antinutritional properties. Humans and monogastric animals lack the hydrolytic phytases in their digestive tract. Therefore, the high concentrations of phytate in food grains and its ability to chelate mineral cations compromise mineral absorption. Undigested phytate in animal waste also contributes to eutrophication and environmental phosphorus pollution [PMID 11590064, 11906835]. Currently, little is known of the biosynthesis of phytate. There appears to be several routes of synthesis: a lipid-dependent route which uses Ins(1,4,5)P3 produced from phosphatidylinositol 4,5-biphosphate hydrolysis by phospholipase C (see phospholipases), and a lipid-independent route relying on the phosphorylation of myo-inositol or Ins(3)P. This Pathway in Plants: In this pathway, phytate is also obtained from the successive phosphorylation of Ins(1,4,5)P3 released from PtdIns(4,5)P2 (phosphatidylinositol 4,5-biphosphate) by the action of a specific phospholipase C, as is the case in lipid-dependent phytate biosynthesis I (via Ins(1,4,5)P3). The utilization of lipid-derived Ins(1,4,5)P3, however, is indirect in that it first requires the conversion of Ins(1,4,5)P3 to Ins(1,3,4)P3. This presumably occurs through the action of a 3-kinase which produces Ins(1,3,4,5)P4, which is then hydrolyzed by a 5-phosphatase to produce Ins(1,3,4)P3 [PMID 14568069]. Ins(1,3,4)P3 is then converted by a type of Ins trisphosphate kinases which do not recognize Ins(1,4,5)P3 as substrate: an Ins(1,3,4)P3 5-/6-kinase. The following phosphorylation steps are catalyzed by the same enzymes used in lipid-dependent phytate biosynthesis I (via Ins(1,4,5)P3): an Ins(1,4,5)P3 3-/5-/6-kinase, which in Arabidopsis thaliana is encoded by two genes, AtIPK2α andAtIPK2β; and an inositol polyphosphate 2-kinase, encoded by the Arabidopsis AtIPK1 gene. All of these proteins can catalyze the conversion of several inositol phosphates.
